Organism: Shigella flexneri serotype 5b (strain 8401)

Sub-pathway: UMP from uracil
Step 1 of 1: Uracil phosphoribosyltransferase, gene upp (SFV_2543), UniProt Q0T222, EC 2.4.2.9
  UMP + diphosphate = 5-phospho-alpha-D-ribose 1-diphosphate + uracil [RHEA:13017]
  Cofactors: Mg(2+)
  Regulation: Allosterically activated by GTP.
  Function: Catalyzes the conversion of uracil and 5-phospho-alpha-D-ribose 1-diphosphate (PRPP) to UMP and diphosphate.
  Evidence for the pathway: by sequence model

Pathway: UMP biosynthesis via salvage pathway (pyrimidine metabolism) in Shigella flexneri serotype 5b (strain 8401).
